# Upadacitinib
Type: chemical
Organism: Homo sapiens
Identifier: CID:58557659

Targets:
1. Upadacitinib (chemical) down-regulates the activity of JAK1 by binding. PMID 33240390